Target: SMR3B
Organism: Homo sapiens
Identifier: P02814
Protein name: Submaxillary gland androgen-regulated protein 3B

Regulation collected from pathway and interaction resources:
hsa-miR-495-3p targets the mRNA of SMR3B [miRTarBase; PMID 25475733]

Intercellular roles and location: ecm, secreted